Kinetic measurements of one enzymatic reaction
Actinobacillus succinogenes: apulose-4-phosphate transketolase (EC 2.2.1.13), aptB (A6VKQ3), aptA (A6VKQ4). Source: Functional assignment of multiple catabolic pathways for D-apiose (PMID 29867142).
  - forward direction; cofactor Thiamine diphosphate; rate law Michaelis-Menten; recombinant; 25 °C; kcat/Km(D-Erythrose 4-phosphate) 570 M^-1 s^-1, concentration(D-Apulose 4-phosphate) 0.0025 M, kcat 0.61 ± 0.06 s^-1, concentration(unknown compound) 5e-07 M, Km(D-Erythrose 4-phosphate) 0.0011 ± 0.0003 M, concentration(Thiamine diphosphate) 0.0001 M
  - forward direction; cofactor Thiamine diphosphate; rate law Michaelis-Menten; recombinant; 25 °C; kcat/Km(D-Apulose 4-phosphate) 3800 M^-1 s^-1, concentration(unknown compound) 5e-07 M, concentration(D-Erythrose 4-phosphate) 0.005 M, Km(D-Apulose 4-phosphate) 0.00026 ± 2e-05 M, kcat 0.98 ± 0.02 s^-1, concentration(Thiamine diphosphate) 0.0001 M

Reaction: D-Erythrose 4-phosphate + D-Apulose 4-phosphate <-> D-Xylulose 5-phosphate + D-Erythrulose 4-phosphate (SABIO-RK)